DOP1B (dopey family member 2)
Signalling relations curated in SPIKE. Organism: Homo sapiens.

Upstream: MYC inhibits (-) DOP1B by transcription regulation. MYC putative target genes [Zeller 2006, PMID 17093053]